ARHGEF9: pathway-derived functional interactions
Reactome functional interaction network. Organism: Homo sapiens.

- ARHGEF9 acts on [activation, catalysis] CDC42.
- ARHGEF9 acts on [catalysis] RAC1, RHOA, RHOB, RHOC.
- ARHGEF9 is functionally linked, without direction, to [same complex, shared input] NPTN.
- ARHGEF9 is functionally linked, without direction, to [same complex] GABRA2, GABRB1, GABRB2, GABRB3, GABRG2, GABRG3, GABRQ.